Sequential model of Lp(a) pathophysiology in diabetes mellitus: (A) Endothelial and extracellular matrix anchoring: (A1) Apo(a) binds decorin/GAGs through lysine sites on apo(a)
Diabetes Mellitus and Lipoprotein(a): A Determinant Interaction in Micro- and Macrovascular Damage. Alberto Polo-Barranco, et al. Int J Mol Sci. 2025 Dec;26(23). PMC12692428, F3

Sequential model of Lp(a) pathophysiology in diabetes mellitus: (A) Endothelial and extracellular matrix anchoring: (A1) Apo(a) binds decorin/GAGs through lysine sites on apo(a). (A2) Subendothelial anchoring via Lp(a)–fibronectin/type I collagen interactions (heparin-facilitated), with possible involvement of MAC-1. (B) Endothelial activation and chemotaxis. Upregulation of VCAM-1, ICAM-1, and E-selectin, recruitment of monocytes, and differentiation into macrophages releasing IL-1β, IL-18, TNF-α, and IFN-γ. (C) Lp(a)-bound oxidized phospholipids (oxPL). Elevated Lp(a) and its oxPL act as DAMPs that trigger PRR, promoting innate responses and modulating the adaptive arm: (C1) Atherothrombotic effect. (C2) Antioxidant effect: PAF-AH on Lp(a) hydrolyzes oxPL (oxPL-hydrolysate). (D) Structural homology between Lp(a) and plasminogen. KIV/KV domains in apo(a) mimic plasminogen and compete for lysine-binding sites, impairing fibrinolysis (an antifibrinolytic action). (E) Non-enzymatic glycation of Lp(a). Glucose forms Schiff bases (hours) and Amadori products (days), evolving to AGEs (weeks); glycation of apoB-100 reduces LDLR binding, favoring gLp(a). (F) Additional atherothrombotic/antifibrinolytic potential. Lp(a)/apo(a) occupancy of lysine sites diminishes plasminogen binding and tPA activation, reducing fibrin affinity and promoting thrombo-resistance. Solid arrows indicate chronological biochemical steps, dashed arrows indicate modulatory or inhibitory interactions, and the upward arrow (↑) denotes a relative increase (e.g., in concentration, expression, or activity of the indicated component or pathway). Abbreviations: Lp(a): lipoprotein(a); apo(a): apolipoprotein(a); GAG: glycosaminoglycan; MAC-1: αMβ2 integrin; VCAM-1: vascular cell adhesion molecule-1; ICAM-1: intercellular adhesion molecule-1; E-selectin: endothelial-selectin; IL-1β. interleukin-1 beta; IL-18: interleukin-18; TNF-α: tumor necrosis factor-alpha; IFN-γ: interferon-gamma; oxPL: oxidized phospholipid; DAMPs: damage-associated molecular patterns; PRRs: pattern recognition receptors; PAF-AH: lipoprotein-associated phospholipase A2 (Lp-PLA2); KIV/KV: apo(a) kringle IV/kringle V; AGEs: advanced glycation end products; LDLR: low-density lipoprotein receptor; tPA: tissue plasminogen activator; gLp(a): glycated Lp(a). Created with https://BioRender.com/uenhksj (accessed on 31 October 2025)

Possible Homo sapiens genes, matched automatically to the figure's text: PLG, LDLR, VCAM1, ICAM1, C2, LPA
